*Urea Cycle in Trypanosoma cruzi Dm28c
Subsystem of iIS312_Trypomastigote, a genome-scale metabolic model of Trypanosoma cruzi Dm28c. It holds 2 reactions and 2 genes.

1. Glutamate-5-semialdehyde dehydrogenase, EC 1.2.1.41
   L-Glutamate 5-phosphate + H+ + NADPH <-> L-Glutamate 5-semialdehyde + NADP+ + Phosphate  (cytosol)
   Genes: TCDM_02659

2. Agmatinase, EC 3.5.3.11
   Agmatine + H2O -> Putrescine + Urea  (cytosol)
   Genes: TCDM_10701